mannose-inositol phosphorylceramide, ceramide-3 (26C) (cpd15264) in ModelSEED biochemistry

formula C56H109NO18P, charge -1, mass 1114.0

BiGG mipc326_SC

Formed in:
- GDP-mannose + 0.01 Inositol phosphorylceramide, ceramide-3 (26C), yeast-specific <=> GDP + H+ + 0.01 mannose-inositol phosphorylceramide, ceramide-3 (26C) (rxn09582)
Consumed in:
- 0.01 1-Phosphatidyl-myo-inositol + 0.01 mannose-inositol phosphorylceramide, ceramide-3 (26C) <=> 0.01 1,2-Diacylglycerol, yeast-specific + 0.01 mannose-(inositol-P)2-ceramide, ceramide-3 (26C), yeast-specific (rxn09588)
- H2O + 0.01 mannose-inositol phosphorylceramide, ceramide-3 (26C) <=> H+ + Ceramide-3 Phytosphingosine:n-C26:0OH) + mannose-1D-myo-Inositol 1-phosphate (rxn13358)